Ortholog: Clostridium phage peptidase
KEGG ortholog K26826
